Bisanhydrobacterioruberin
KEGG compound C22347
Also called: 2,2'-Bis(3-methylbut-2-enyl)-3,4,3',4'-tetradehydro-1,2,1',2'-tetrahydro-psi,psi-carotene-1,1'-diol

Properties:
- Formula: C50H72O2
- Exact mass: 704.5532
- Mol weight: 705.10

Reactions:
- Dihydrobisanhydrobacterioruberin + Acceptor <=> Bisanhydrobacterioruberin + Reduced acceptor (R12709, EC 1.3.99.37)
- Bacterioruberin <=> Bisanhydrobacterioruberin + 2 H2O (R12710, EC 4.2.1.161)
- Monoanhydrobacterioruberin <=> Bisanhydrobacterioruberin + H2O (R12712, EC 4.2.1.161)

Pathways:
- Carotenoid biosynthesis (map00906)
- Metabolic pathways (map01100)
- Biosynthesis of secondary metabolites (map01110)

Modules:
- Bacterioruberin biosynthesis, archaea, lycopene => bacterioruberin (M01041)

Classification:
- Lipids > PR  Prenol lipids > PR01 Isoprenoids > PR0108 Polyterpenes

Cross-references:
- PubChem: 497619707
- LIPIDMAPS: LMPR01080025
